(R)-4'-phosphopantothenate:L-cysteine ligase
KEGG reaction R04231

Equation:
CTP + D-4'-Phosphopantothenate + L-Cysteine <=> CMP + Diphosphate + (R)-4'-Phosphopantothenoyl-L-cysteine

Compounds:
  Diphosphate (C00013, H4P2O7)
  CMP (C00055, C9H14N3O8P)
  CTP (C00063, C9H16N3O14P3)
  L-Cysteine (C00097, C3H7NO2S)
  D-4'-Phosphopantothenate (C03492, C9H18NO8P)
  (R)-4'-Phosphopantothenoyl-L-cysteine (C04352, C12H23N2O9PS)

Substrate-product pairs:
  CMP / CTP (RC00002)
  L-Cysteine / (R)-4'-Phosphopantothenoyl-L-cysteine (RC00064)
  D-4'-Phosphopantothenate / (R)-4'-Phosphopantothenoyl-L-cysteine (RC00090)

Pathways:
  Pantothenate and CoA biosynthesis (map00770)
  Metabolic pathways (map01100)
  Biosynthesis of cofactors (map01240)

Modules:
  Coenzyme A biosynthesis, pantothenate => CoA (M00120)
  Coenzyme A biosynthesis, archaea, 2-oxoisovalerate => 4-phosphopantoate => CoA (M00914)

Enzymes:
  phosphopantothenate---cysteine ligase (CTP) (EC 6.3.2.5)

Orthologs:
  phosphopantothenoylcysteine decarboxylase / phosphopantothenate---cysteine ligase (coaBC, dfp, K13038): E. coli dfp
  phosphopantothenate---cysteine ligase (CTP) (coaB, K21977)

Cross-references:
  RHEA: 19400
